Gonadotrophin, chorionic (JAN)
KEGG drug D03334
Also called: Gonadotropin, chorionic (USP); A.P.L. (TN)

Properties
Type: Peptide
Sequence: (A chain) Ala Pro Asp Val Gln Asp Cys Pro Glu Cys Thr Leu Gln Glu Asn Pro Phe Phe Ser Gln Pro Gly Ala Pro Ile Leu Gln Cys Met Gly Cys Cys Phe Ser Arg Ala Tyr Pro Thr Pro Leu Arg Ser Lys Lys Thr Met Leu Val Gln Lys Asn Val Thr Ser Glu Ser Thr Cys Cys Val Ala Lys Ser Tyr Asn Arg Val Thr Val Met Gly Gly Phe Lys Val Glu Asn His Thr Ala Cys His Cys Ser Thr Cys Tyr Tyr His Lys Ser (B chain) Ser Lys Glu Pro Leu Arg Pro Arg Cys Arg Pro Ile Asn Ala Thr Leu Ala Val Glu Lys Glu Gly Cys Pro Val Cys Ile Thr Val Asn Thr Thr Ile Cys Ala Gly Tyr Cys Pro Thr Met Thr Arg Val Leu Gln Gly Val Leu Pro Ala Leu Pro Gln Val Val Cys Asn Tyr Arg Asp Val Arg Phe Glu Ser Ile Arg Leu Pro Gly Cys Pro Arg Gly Val Asn Pro Val Val Ser Tyr Ala Val Ala Leu Ser Cys Gln Cys Ala Leu Cys Arg Arg Ser Thr Thr Asp Cys Gly Gly Pro Lys Asp His Pro Leu Thr Cys Asp Asp Pro Arg Phe Gln Asp Ser Ser Ser Ser Lys Ala Pro Pro Pro Ser Leu Pro Ser Pro Ser Arg Leu Pro Gly Pro Ser Asp Thr Pro Ile Leu Pro Gln

Efficacy
Gonad-stimulating principle

Targets
luteinizing hormone/choriogonadotropin receptor agonist

Pathways of the targets
Calcium signaling pathway (hsa04020)
Neuroactive ligand-receptor interaction (hsa04080)

Interactions
Drug interaction

Classification
Anatomical Therapeutic Chemical (ATC) classification > G GENITO URINARY SYSTEM AND SEX HORMONES > G03 SEX HORMONES AND MODULATORS OF THE GENITAL SYSTEM > G03G GONADOTROPINS AND OTHER OVULATION STIMULANTS > G03GA Gonadotropins > G03GA01 Chorionic gonadotrophin
Target-based classification of drugs > G Protein-coupled receptors > Rhodopsin family > Lutropin-choriogonadotropic hormone > luteinizing hormone/choriogonadotropin receptor > Chorionic gonadotrophin [ATC:G03GA01]

Comment
Same as:
ATC code:

Cross-references
CAS:
9002-61-3
PubChem:
» Japanese version   » Back
